Regulated operon: sigL
Species: Bacillus subtilis 168
Database: DBTBS 4.1

Genes
Genes Synonyms Direction Genome position Function COG ID
sigL
- 3512498..3513808 COG1508K

Operon evidence: Genome analysis; downstream and upstream gene are on the opposite strand
Reference:

Promoters

Binding factor Regulation Location Absolute position Binding seq.(cis-element) Experimental evidence
CcpA Negative ND 3513217..3513250 AAAAAATGGAAAACGCTTTCAGTAGAGACGGGAA Choi SK, et al. (2005): SDM

Terminator

Terminator sequence Absolute position Position from stop codon Free energy [kcal/mol] Downstream of
GAGAAAGCGATATAAATAAAATCCTCCCTAGACGGGAGGATTTTTTTAAGGAATC
                     >>>>>>>     <<<<<<<
3512477..3512495
3..21
-15.0
sigL
